Pathway figure: Mechanisms of cannabinoid/PPAR interactions
Paper: Cannabinoids go nuclear: evidence for activation of peroxisome proliferator-activated receptors. S E O'Sullivan. Br J Pharmacol. 2007 Nov;152(5):576-582. PMC2190029, F3
Automatic matches of the figure's words to Homo sapiens gene names (unchecked): RXRG, PPARA, RXRB, RXRA, PPARD, MAPK12, PPARG, MAPK10, MAPK9, MAPK13, MAPK11, MAPK1, MAPK14, MAPK8, CNR1, MAPK3

Caption: Potential mechanisms of cannabinoid/PPAR interactions. (1) Some studies have shown that cannabinoids and endocannabinoids directly bind to PPARs to bring about changes in target gene expression. (2) Some studies have implicated that it is the conversion of cannabinoids into metabolites, which are active at PPARs. (3) A third possibility is that cannabinoids, acting at cell surface receptors, may initiate intracellular signalling cascades that lead to the activation of PPARs. Potentially, all three pathways contribute to the effects of cannabinoid at PPARs, and the relative contributions of each pathway may be different between cells and tissues depending on the expression of various receptors and enzymes within that cell. PPARs, peroxisome proliferator-activated receptors.
